Participants:
- eicosanoyl-CoA [icosanoyl-CoA(4−)]: CHEBI:57380; formula C41H70N7O17P3S, charge -4; SMILES CCCCCCCCCCCCCCCCCCCC(=O)SCCNC(=O)CCNC(=O)[C@H](O)C(C)(C)COP(=O)([O-])OP(=O)([O-])OC[C@H]1O[C@@H](n2cnc3c(N)ncnc32)[C@H](O)[C@@H]1OP(=O)([O-])[O-]
- 2-(9Z-octadecenoyl)-glycerol [2-oleoylglycerol]: CHEBI:73990; formula C21H40O4, charge 0; SMILES CCCCCCCC/C=C\CCCCCCCC(=O)OC(CO)CO
- 1-eicosanoyl-2-(9Z-octadecenoyl)-glycerol [1-icosanoyl-2-oleoylglycerol]: CHEBI:197392; formula C41H78O5, charge 0; SMILES CCCCCCCC/C=C\CCCCCCCC(=O)OC(CO)COC(=O)CCCCCCCCCCCCCCCCCCC
- CoA [coenzyme A(4−)]: CHEBI:57287; formula C21H32N7O16P3S, charge -4; SMILES CC(C)(COP(=O)([O-])OP(=O)([O-])OC[C@H]1O[C@@H](n2cnc3c(N)ncnc32)[C@H](O)[C@@H]1OP(=O)([O-])[O-])[C@@H](O)C(=O)NCCC(=O)NCCS
Reaction SMILES (left to right): CCCCCCCCCCCCCCCCCCCC(=O)SCCNC(=O)CCNC(=O)[C@H](O)C(C)(C)COP(=O)([O-])OP(=O)([O-])OC[C@H]1O[C@@H](N2C=NC3=C2N=CN=C3N)[C@H](O)[C@@H]1OP(=O)([O-])[O-].CCCCCCCC/C=C\CCCCCCCC(=O)OC(CO)CO>>CCCCCCCC/C=C\CCCCCCCC(=O)OC(CO)COC(=O)CCCCCCCCCCCCCCCCCCC.CC(C)(COP(=O)([O-])OP(=O)([O-])OC[C@H]1O[C@@H](N2C=NC3=C2N=CN=C3N)[C@H](O)[C@@H]1OP(=O)([O-])[O-])[C@@H](O)C(=O)NCCC(=O)NCCS
Status: approved, chemically balanced.

Enzymes curated in Swiss-Prot (5 proteins, 3 organisms):
- Homo sapiens (Human): MOGAT2, 2-acylglycerol O-acyltransferase 2 (Q3SYC2; physiological direction left-to-right; experimental; PMID:12621063); MOGAT1, 2-acylglycerol O-acyltransferase 1 (Q96PD6; physiological direction left-to-right; by similarity)
- Mus musculus (Mouse): Mogat2, 2-acylglycerol O-acyltransferase 2 (Q80W94; physiological direction left-to-right; experimental; PMID:12730219); Mogat1, 2-acylglycerol O-acyltransferase 1 (Q91ZV4; physiological direction left-to-right; experimental; PMID:12621063)
- Bos taurus (Bovine): MOGAT1, 2-acylglycerol O-acyltransferase 1 (Q70VZ7; physiological direction left-to-right; by similarity)

Literature: PMID:12621063

These participants make up RHEA:77543: eicosanoyl-CoA + 2-(9Z-octadecenoyl)-glycerol = 1-eicosanoyl-2-(9Z-octadecenoyl)-glycerol + CoA
Gene Ontology function: GO:0003846 2-acylglycerol O-acyltransferase activity
Specific form of: a 2-acylglycerol + an acyl-CoA = a 1,2-diacylglycerol + CoA (RHEA:16741)
